Pathway figure: Arbuscular Mycorrhiza-Mediated Regulation of Polyamines and Aquaporins During Abiotic Stress: Deep Insights on the Recondite Players
Paper: Arbuscular Mycorrhiza-Mediated Regulation of Polyamines and Aquaporins During Abiotic Stress: Deep Insights on the Recondite Players. Karuna Sharma, et al. Front Plant Sci. 2021;12:642101. PMC8247573, F1
Automatic matches of the figure's words to Homo sapiens gene names (unchecked): CAT, DAO, MYB

Caption: Schematic representation of biosynthesis and catabolism of polyamines (PAs), their role in the activation of defense response in plants and cross-talk with stress-defensive metabolites. The enzymes involved in the metabolic processes are shown in green color. Putrescine (Put), the central molecule of PA biosynthesis, can be synthesized either by arginine (by ADC) or by ornithine (by ODC) derived pathway. Synthesis of diamine spermidine (Spd) and tetramine spermine (Spm) is brought about by the subsequent addition of aminopropyl groups (furnished from the decarboxylated penultimate precursor of ethylene, dcSAM) to the Put skeleton, and is catalyzed by SPDS and SPMS, respectively. Degradation of Put is catalyzed by DAO and that of Spd and Spm by PAO. PAs, along with their catabolic by-products (GABA, H2O2, and NO), serve as stress messengers and participate in the reinforcement of antioxidant machinery. Production of GABA from PA further boosts the production of compatible osmolytes (such as sugars) under stress. Put and Pro are linked by the common precursor glutamate and share precursor–product relationship regulated by DAO and GABA. Through possibly unknown mechanisms, both PA and NO are found to increase production of each other during stress. Spd possibly intensifies NOS activity that boosts NO production. Put and abscisic acid (ABA) are invested in a positive feedback circuit; Put activates NCED gene that triggers ABA accumulation, which further activates TFs that in turn regulate the ADC gene. ODC, Ornithine Decarboxylase; ADC, Arginine Decarboxylase; DAO, Diamine Oxidase; PAO, Polyamine Oxidase; PDH, Pyrroline Dehydrogenase; SPMS, Spermine Synthase; SPDS, Spermidine Synthase; ACC, 1-aminocyclopropane-1-carboxylic acid; NO, Nitric Oxide; GABA, Gamma-Aminobutyric Acid; H2O2, Hydrogen Peroxide; dcSAM, decarboxylated S-Adenosyl Methionine; Pro, Proline; NOS, Nitric Oxide Synthase; NCED, 9-Cis-Epoxycarotenoid Dioxygenase.
